Organism: Homo sapiens
Location: Membrane; Multi-pass membrane protein
General function: Involved in neurotransmitter:sodium symporter activity
Specific function: Terminates the action of proline by its high affinity sodium-dependent reuptake into presynaptic terminals.
Domains: SNF (PF00209)

Associated metabolites
Sodium; L-Proline (PMID 17139284, 17016423)

Gene Ontology
Biological process: transmembrane transport; proline transport
Cellular component: integral to plasma membrane
Component: integral to plasma membrane; integral to membrane; intrinsic to membrane; cell part; membrane part; membrane
Function: neurotransmitter:sodium symporter activity; transporter activity; neurotransmitter transporter activity; transmembrane transporter activity
Molecular function: neurotransmitter:sodium symporter activity; L-proline transmembrane transporter activity
Process: establishment of localization; transport; neurotransmitter transport

References
PMID 15489334, PMID 15372022, PMID 7651355

Protein: Sodium-dependent proline transporter (gene SLC6A7, UniProt Q99884, HMDBP03259, locus 5q32); also called Solute carrier family 6 member 7